Kinetic measurements of one enzymatic reaction
Aspergillus fumigatus: sterol 14alpha-demethylase (EC 1.14.14.154), cyp51B (E9QY26). Source: Structure- Functional Characterization of Cytochrome P450 Sterol 14α-Demethylase (CYP51B) from Aspergillus fumigatus and Molecular Basis for the Development of Antifungal Drugs (PMID 26269599).
  forward direction

Reaction: Eburicol + CYP51B <-> Enzyme-ligand complex (SABIO-RK)